Candidate Homo sapiens genes, from OCR of the figure and alias matching: TMX2, TMX3, TMX4

Caption: Proposed TMX biodegradation pathway by L. portucalensis strain F11.
Paper: Biodegradation and Metabolic Pathway of the Neonicotinoid Insecticide Thiamethoxam by Labrys portucalensis F11. Oumeima Boufercha, et al. Int J Mol Sci. 2022 Nov;23(22):14326. PMC9694413, F3
Pathway figure: Biodegradation and Metabolic Pathway of the Neonicotinoid Insecticide Thiamethoxam by Labrys portucalensis F11
